A KEGG ortholog group

[Reactions catalysed]
* ATP + D-4'-Phosphopantothenate + L-Cysteine <=> AMP + Diphosphate + (R)-4'-Phosphopantothenoyl-L-cysteine (R04230)

[Pathways]
* Pantothenate and CoA biosynthesis (map00770)
* Metabolic pathways (map01100)
* Biosynthesis of cofactors (map01240)

[Modules]
* Coenzyme A biosynthesis, pantothenate => CoA (M00120)

[Diseases]
* Dilated cardiomyopathy (H00294)

[Functional classification]
* Enzymes > 6. Ligases > 6.3  Forming carbon-nitrogen bonds > 6.3.2  Acid-D-amino-acid ligases (peptide synthases) > 6.3.2.51  this ortholog

Name of this ortholog: phosphopantothenate---cysteine ligase (ATP)
KEGG ortholog K01922
Symbol: PPCS, COAB
EC: 6.3.2.51

[Genes in model organisms]
* Homo sapiens (human): PPCS
* Mus musculus (house mouse): Ppcs
* Drosophila melanogaster (fruit fly): Ppcs
* Caenorhabditis elegans (nematode): Y71H2AM.6
* Saccharomyces cerevisiae (budding yeast): CAB2
* Arabidopsis thaliana (thale cress): COAB, AT5G02080
* Rattus norvegicus (rat): Ppcs
* Danio rerio (zebrafish): ppcs
* Schizosaccharomyces pombe (fission yeast): ppc1
* Oryza sativa japonica (Japanese rice): OsJ_07236, OsJ_36371

[Cross-references]
* COG: COG0452

[References]
* Daugherty M et al. Complete reconstitution of the human coenzyme A biosynthetic pathway via comparative genomics. J Biol Chem 277:21431-9 (2002) doi:10.1074/jbc.M201708200
* Kupke T et al. 4'-phosphopantetheine and coenzyme A biosynthesis in plants. J Biol Chem 278:38229-37 (2003) doi:10.1074/jbc.M306321200
